Category: Type II receptor serine/threonine kinases
Organism: Homo sapiens
Source: scConnect, family

Members (5):
- ACVR2A, ACVR2B, AMHR2, BMPR2, TGFBR2